Edetate calcium disodium anhydrous Drug Metabolism (SMP0130583)

Organism: Homo sapiens
Category: Metabolite Pathway / Metabolic

Description:
Edetate calcium disodium anhydrous is a drug that is not metabolized by the human body as determined by current research and biotransformer analysis. Edetate calcium disodium anhydrous passes through the liver and is then excreted from the body mainly through the kidney.

Proteins:
Solute carrier organic anion transporter family member 1B1 (SLCO1B1, Q9Y6L6)

Compounds and other labels in the diagram:
Calcium; Liver

References:
PMID 29126136, PMID 10358072, PMID 10601278, PMID 10644574